C4 photosynthetic carbon assimilation cycle, PEPCK type

Source: MetaCyc pathway diagram

Identifier: PWY-7117

Processes:
1. glu + oxaloacetate <=> asp + 2-oxoglutarate
   catalysed by: FABP-1; aspartate aminotransferase; aspartate transaminase
2. glu + oxaloacetate <=> 2-oxoglutarate + asp
   catalysed by: aspartate transaminase; aspartate transaminase [multifunctional]; aspartate aminotransferase 1; AspC; aspartate aminotransferase (needs or is activated by PLP) (inhibited by adipate, succinate, glutarate, maleate); aspartate aminotransferase; SerC; AspC (needs or is activated by PLP) (inhibited by (S)-4-amino-4,5-dihydro-2-thiophenecarboxylate, 2-methylaspartate, maleate); aspartate aminotransferase (needs or is activated by PLP) (inhibited by sodium tetrahydridoborate); aspartate transaminase [mitochondrion]
3. 2-oxoglutarate + ala <=> pyruvate + glu
   catalysed by: alanine transaminase; alanine aminotransferase (needs or is activated by PLP) (inhibited by hydroxylamine, Hg2+, carboxymethoxylamine, p-hydroxymercuribenzoate); tryptophan aminotransferase [cytoplasm]; AlaA; Aat; ALT2; AlaC; alanine aminotransferase; ALT1; AlaB
4. ala + 2-oxoglutarate => pyruvate + glu
   catalysed by: alanine transaminase
5. phosphate + ATP + pyruvate => AMP + H+ + phosphoenolpyruvate + diphosphate
   catalysed by: Pdk1 [chloroplast]; pyruvate phosphate dikinase
6. ATP + oxaloacetate => ADP + CO2 + phosphoenolpyruvate
   catalysed by: Pck (needs or is activated by Ca2+, Mg2+) (inhibited by ATP, phosphoenolpyruvate); phosphoenolpyruvate carboxykinase (ATP)
7. H2O + CO2 <=> hydrogencarbonate + H+
   catalysed by: β-carbonic anhydrase; carbonate dehydratase [chloroplast]; Cab; CA-I [extracellular region]; CynT (needs or is activated by Zn2+) (inhibited by cyanate, acetazolamide)
8. phosphoenolpyruvate + hydrogencarbonate => phosphate + oxaloacetate
   catalysed by: Pep1 (needs or is activated by Mg2+ [cytoplasm], β-D-glucose 6-phosphate [cytoplasm], gly [cytoplasm]) (inhibited by asp [cytoplasm], (S)-malate [cytoplasm]); phosphoenolpyruvate carboxylase; PpcA (needs or is activated by Mg2+) (inhibited by ATP, potassium chloride, GTP, asp, ADP, sodium chloride); phosphoenolpyruvate carboxylase (needs or is activated by phosphate); PpcA; Ppc (needs or is activated by GTP, an alcohol, dioxane, CMP, β-D-fructose 1,6-bisphosphate, acetyl-CoA, CDP, Mg2+) (inhibited by phospholactate, (RS)-phosphomalate, (S)-malate, asp)
9. oxaloacetate + H+ + NADPH => (S)-malate + NADP+
   catalysed by: malate dehydrogenase (NADP); Mdh6
10. (S)-malate + NADP+ => pyruvate + NADPH + CO2
   catalysed by: Me1; MaeB (needs or is activated by K+, β-D-glucose 6-phosphate, asp, Mg2+, Mn2+, ammonium, glu, acetyl phosphate) (inhibited by NADH, cyclic-AMP, acetyl-CoA, oxaloacetate, fumarate, NADP+, Zn2+)
